# KCNJ2 (potassium inwardly rectifying channel subfamily J member 2)

Organism: Homo sapiens
Source: PhosphoSitePlus regulatory sites

Modified sites with a known effect (2):
- Y242 phosphorylation: RITSEGEyIPLDQID | domain IRK_C | function: activity, induced; activity, inhibited | process: cell differentiation, altered | note: inactivates KCNJ2 current | PMID 18216177; 21570948
- S425 phosphorylation: PRPLRREsEI_____ | function: activity, inhibited | note: reduces an inward rectifier current of Kir2.1 V227F | PMID 19843922

Protein type: Channel, potassium; Membrane protein, integral; Membrane protein, multi-pass
UniProt: P63252
